Pathway figure: Transcriptional regulation of PDPN expression
Paper: Podoplanin: emerging functions in development, the immune system, and cancer. Jillian L. Astarita, et al. Front Immunol. 2012;3:283. PMC3439854, FIGURE 2
Possible Homo sapiens genes, matched automatically to the figure's text: IL1B, PTEN, FOS, JUN, STAT1, STAT3, SMAD4, SMAD2, SMAD3, PDPN

Caption: Transcriptional regulation of PDPN expression. PDPN expression can be upregulated by a number of pro-inflammatory cytokines, including IL-22, IL-6, IFN-γ, TGF-β, IL-1β, and TNF-α, but the signaling pathways involved are largely unknown. PDPN upregulation induced by TGF-β requires Smad2/3 and 4 activity, while upregulation induced by IFN-ψ depends on STAT1 and STAT3 and that of IL-6 and IL-22 depends on STAT3. The PI3K-AKT-AP-1 pathway can also induce PDPN expression in brain tumors that have lost the negative regulation normally provided by PTEN. AP-1, a transcription factor comprised of Fos and Jun proteins, binds to the tetradecanoylphorbol acetate-responsive element (TRE) in the promoter of PDPN, which is heavily methylated.
